FGF3 (fibroblast growth factor 3)
Signalling relations curated in SPIKE. Organism: Homo sapiens.

- Member of: FGF (family)
- Upstream: SIX1 activates (+) FGF3 [Zheng 2003, PMID 12874121]
- Upstream: EYA1 activates (+) FGF3 by transcription regulation [Zheng 2003, PMID 12874121]
- Downstream: FGF3 activates (+) FOXI1 [Nissen 2003, PMID 12702667]